Pathway: AMP biosynthesis via salvage pathway
Organism: Shewanella frigidimarina (strain NCIMB 400)

Class: Purine metabolism

Sub-pathway: AMP from ADP
Step 1 of 1: Adenylate kinase, gene adk (Sfri_1540), UniProt Q084C4, EC 2.7.4.3
  AMP + ATP = 2 ADP [RHEA:12973]
  Location: Cytoplasm
  Function: Catalyzes the reversible transfer of the terminal phosphate group between ATP and AMP. Plays an important role in cellular energy homeostasis and in adenine nucleotide metabolism.
  Evidence for the pathway: by sequence model

Sub-pathway: AMP from adenine
Step 1 of 1: Adenine phosphoribosyltransferase, gene apt (Sfri_2408), UniProt Q080R2, EC 2.4.2.7
  AMP + diphosphate = 5-phospho-alpha-D-ribose 1-diphosphate + adenine [RHEA:16609]
  Location: Cytoplasm
  Function: Catalyzes a salvage reaction resulting in the formation of AMP, that is energically less costly than de novo synthesis.
  Evidence for the pathway: by sequence model
